Regulator: MRAP
Type: protein
Organism: Homo sapiens
Identifier: Q8TCY5
Protein name: Melanocortin-2 receptor accessory protein

Targets:
- MRAP up-regulates the activity of MC2R by binding. PMID 19329486
- MRAP down-regulates the activity of MC1R by binding. PMID 19329486
- MRAP down-regulates the activity of MC3R by binding. PMID 19329486
- MRAP down-regulates the activity of MC4R by binding. PMID 19329486
- MRAP down-regulates the activity of MC5R by binding. PMID 19329486